RHEA:87639: a long-chain (3R)-hydroxyacyl-CoA + NADP(+) = a long-chain 3-oxo-fatty acyl-CoA + NADPH + H(+)

Left side:
- a long-chain (3R)-hydroxyacyl-CoA [long-chain (R)-3-hydroxyacyl-CoA(4−)]: CHEBI:229602; formula C24H35N7O18P3SR, charge -4; SMILES *[C@@H](O)CC(=O)SCCNC(=O)CCNC(=O)[C@H](O)C(C)(C)COP(=O)([O-])OP(=O)([O-])OC[C@H]1O[C@@H](n2cnc3c(N)ncnc32)[C@H](O)[C@@H]1OP(=O)([O-])[O-]
- NADP(+) [NADP(3−)]: CHEBI:58349; formula C21H25N7O17P3, charge -3; SMILES NC(=O)c1ccc[n+]([C@@H]2O[C@H](COP(=O)([O-])OP(=O)([O-])OC[C@H]3O[C@@H](n4cnc5c(N)ncnc54)[C@H](OP(=O)([O-])[O-])[C@@H]3O)[C@@H](O)[C@H]2O)c1
Right side:
- a long-chain 3-oxo-fatty acyl-CoA [long-chain 3-oxo-fatty acyl-CoA(4−)]: CHEBI:136758; formula C24H33N7O18P3SR, charge -4; SMILES *C(=O)CC(=O)SCCNC(=O)CCNC(=O)[C@H](O)C(C)(C)COP(=O)([O-])OP(=O)([O-])OC[C@H]1O[C@@H](n2cnc3c(N)ncnc32)[C@H](O)[C@@H]1OP(=O)([O-])[O-]
- NADPH [NADPH(4−)]: CHEBI:57783; formula C21H26N7O17P3, charge -4; SMILES NC(=O)C1=CN([C@@H]2O[C@H](COP(=O)([O-])OP(=O)([O-])OC[C@H]3O[C@@H](n4cnc5c(N)ncnc54)[C@H](OP(=O)([O-])[O-])[C@@H]3O)[C@@H](O)[C@H]2O)C=CC1
- H(+) [hydron]: CHEBI:15378; formula H, charge 1; SMILES [H+]
Status: approved, chemically balanced.
Specific form of: a (3R)-3-hydroxyacyl-CoA + NADP(+) = a 3-oxoacyl-CoA + NADPH + H(+) (RHEA:22256)
General form of 12 reaction(s):
- 3-oxooctadecanoyl-CoA + NADPH + H(+) = (3R)-hydroxyoctadecanoyl-CoA + NADP(+) (RHEA:39151)
- 3-oxohexadecanoyl-CoA + NADPH + H(+) = (3R)-hydroxyhexadecanoyl-CoA + NADP(+) (RHEA:39163)
- 3-oxoeicosanoyl-CoA + NADPH + H(+) = (3R)-hydroxyeicosanoyl-CoA + NADP(+) (RHEA:39171)
- 3-oxodocosanoyl-CoA + NADPH + H(+) = (3R)-hydroxydocosanoyl-CoA + NADP(+) (RHEA:39183)
- 3-oxo-(11Z)-eicosenoyl-CoA + NADPH + H(+) = (3R)-hydroxy-(11Z)-eicosenoyl-CoA + NADP(+) (RHEA:39243)
- 3-oxo-(13Z)-docosenoyl-CoA + NADPH + H(+) = (3R)-hydroxy-(13Z)-docosenoyl-CoA + NADP(+) (RHEA:39255)
- (11Z,14Z)-3-oxoicosa-11,14-dienoyl-CoA + NADPH + H(+) = (3R)-hydroxy-(11Z,14Z)-eicosadienoyl-CoA + NADP(+) (RHEA:39299)
- 3-oxo-(8Z,11Z,14Z)-eicosatrienoyl-CoA + NADPH + H(+) = (3R)-hydroxy-(8Z,11Z,14Z)-eicosatrienoyl-CoA + NADP(+) (RHEA:39311)
- (7Z,10Z,13Z,16Z)-3-oxodocosatetraenoyl-CoA + NADPH + H(+) = (3R)-hydroxy-(7Z,10Z,13Z,16Z)-docosatetraenoyl-CoA + NADP(+) (RHEA:39323)
- (11Z,14Z,17Z)-3-oxoeicosatrienoyl-CoA + NADPH + H(+) = (3R)-hydroxy-(11Z,14Z,17Z)-eicosatrienoyl-CoA + NADP(+) (RHEA:39435)
- 3-oxo-(8Z,11Z,14Z,17Z)-eicosatetraenoyl-CoA + NADPH + H(+) = (3R)-hydroxy-(8Z,11Z,14Z,17Z)-eicosatetraenoyl-CoA + NADP(+) (RHEA:39447)
- 3-oxo-(7Z,10Z,13Z,16Z,19Z)-docosapentaenoyl-CoA + NADPH + H(+) = (3R)-hydroxy-(7Z,10Z,13Z,16Z,19Z)-docosapentaenoyl-CoA + NADP(+) (RHEA:39459)

Literature: PMID:12482854, PMID:28784662, PMID:38422897
